EC 1.1.99.36: alcohol dehydrogenase (nicotinoprotein)

Reaction catalysed:
- ethanol + A = acetaldehyde + AH2
Other names: NDMA-dependent alcohol dehydrogenase; nicotinoprotein alcohol dehydrogenase
Comments:
- Nicotinoprotein alcohol dehydrogenases are unique medium-chain dehydrogenases/reductases (MDR) alcohol dehydrogenases that have a tightly bound NAD(+)/NADH cofactor that does not dissociate during the catalytic process.
- Instead, the cofactor is regenerated by a second substrate or electron carrier.
- While the in vivo electron acceptor is not known, N,N-dimethyl-4-nitrosoaniline (NDMA) can serve this function in vitro.
- The enzyme from the Gram-positive bacterium Amycolatopsis methanolica can accept many primary alcohols as substrates, including benzylalcohol.
Class: Oxidoreductases (EC 1.-.-.-) > Acting on the CH-OH group of donors (EC 1.1.-.-) > With other acceptors (EC 1.1.99.-)
Rhea reactions: N,N-dimethyl-4-nitrosoaniline + ethanol = 4-(hydroxylamino)-N,N-dimethylaniline + acetaldehyde (RHEA:27538); ethanol + A = acetaldehyde + AH2 (RHEA:33567)
Cofactors recorded on its proteins: NADH (2)

Swiss-Prot proteins (2 in 2 organisms):
- Amycolatopsis methanolica: P80175
- Rhodococcus erythropolis (Arthrobacter picolinophilus): P81747
